# KITLG
Organism: Homo sapiens

Complexes listed under this subunit:
- KITLG x4 [PDB; PDB:1scf, PDB:1exz]